4-(6-bromo-1,3-benzodioxol-5-yl)-3a,4,5,9b-3H-cyclopenta(c)quinoline
Danio rerio, Comparative Toxicogenomics Database, MeSH C568862

Effects on cell and tissue processes:
- 4-(6-bromo-1,3-benzodioxol-5-yl)-3a,4,5,9b-3H-cyclopenta(c)quinoline inhibits the reaction [[1-(4-(6-bromobenzo(1,3)dioxol-5-yl)-3a,4,5,9b-tetrahydro-3H-cyclopenta(c)quinolin-8-yl)ethanone affects mitotic cell cycle process] which results in increased G2/M transition of mitotic cell cycle], in Hepatocytes (PMID 30641053)
- 4-(6-bromo-1,3-benzodioxol-5-yl)-3a,4,5,9b-3H-cyclopenta(c)quinoline inhibits the reaction [[Estradiol affects mitotic cell cycle process] which results in increased G2/M transition of mitotic cell cycle], in Hepatocytes (PMID 30641053)
- 4-(6-bromo-1,3-benzodioxol-5-yl)-3a,4,5,9b-3H-cyclopenta(c)quinoline inhibits the reaction [Estradiol results in increased hepatocyte proliferation], in Hepatocytes (PMID 30641053)
- 4-(6-bromo-1,3-benzodioxol-5-yl)-3a,4,5,9b-3H-cyclopenta(c)quinoline results in decreased hepatocyte proliferation, in Hepatocytes (PMID 30641053)
- 4-(6-bromo-1,3-benzodioxol-5-yl)-3a,4,5,9b-3H-cyclopenta(c)quinoline inhibits the reaction [nonylphenol results in decreased oocyte maturation], in Oocytes (PMID 26490843)
- 4-(6-bromo-1,3-benzodioxol-5-yl)-3a,4,5,9b-3H-cyclopenta(c)quinoline inhibits the reaction [tetrabromobisphenol A results in decreased oocyte maturation], in Oocytes (PMID 26490843)
- 4-(6-bromo-1,3-benzodioxol-5-yl)-3a,4,5,9b-3H-cyclopenta(c)quinoline inhibits the reaction [tetrachlorodian results in decreased oocyte maturation], in Oocytes (PMID 26490843)
